One subsystem of Larocque2014 - Clostridium metabolic network reconstruction (BioModels MODEL1407050000), a genome-scale metabolic model of Clostridioides difficile 630: 76 reactions.

reaction | equation | compartment | EC | gene rule | PMID
ATP:CMP phosphotransferase | ATP + CMP => ADP + CDP | cytosol | 2.7.4.25, 2.7.4.14 | - | -
phosphoenolpyruvate kinase (CDP) | phosphoenolpyruvate + CDP => pyruvate + CTP | cytosol | 2.7.1.40 | - | -
CTP phosphohydrolase | H2O + CTP => phosphate + CDP | cytosol | 3.6.1.15 | - | -
ribonucleotide-diphosphate reductase (CDP) | CDP + reduced thioredoxin => H2O + dCDP + oxidized thioredoxin | cytosol | 1.17.4.1 | - | -
dCTP:uridine 5'-phosphotransferase | uridine + dCTP <=> uridine-5'-phosphate + dCDP | cytosol | 2.7.1.48 | - | -
nucleoside-diphosphate kinase (dCDP) | ATP + dCDP => ADP + dCTP | cytosol | 2.7.4.6 | - | -
dCTP deaminase | H2O + dCTP => ammonia + dUTP | cytosol | 3.5.4.13 | - | -
nucleoside-triphosphate diphosphatase | H2O + dUTP => diphosphate + dUMP | cytosol | 3.6.1.23 | - | -
ATP:dUMP phosphotransferase | ATP + dUMP => ADP + dUDP | cytosol | 2.7.4.9 | - | -
ATP:dUTP phosphotransferase | ATP + dUDP => ADP + dUTP | cytosol | 2.7.4.6 | - | -
dUTP:uridine 5'-phosphotransferase | uridine + dUTP <=> uridine-5'-phosphate + dUDP | cytosol | 2.7.1.48 | - | -
dUTP:cytidine 5'-phosphotransferase | cytidine + dUTP <=> CMP + dUDP | cytosol | 2.7.1.48 | - | -
ITP:uridine 5'-phosphotransferase | ITP + uridine <=> IDP + uridine-5'-phosphate | cytosol | 2.7.1.48 | - | -
phosphoenolpyruvate kinase (IDP) | phosphoenolpyruvate + IDP => pyruvate + ITP | cytosol | 2.7.1.40 | - | -
ITP:cytidine 5'-phosphotransferase | ITP + cytidine <=> IDP + CMP | cytosol | 2.7.1.48 | - | -
dTTP:uridine 5'-phosphotransferase | uridine + dTTP <=> dTDP + uridine-5'-phosphate | cytosol | 2.7.1.48 | - | -
nucleoside-diphosphate kinase (dTDP) | ATP + dTDP => ADP + dTTP | cytosol | 2.7.4.6 | - | -
dTTP:cytidine 5'-phosphotransferase | cytidine + dTTP <=> dTDP + CMP | cytosol | 2.7.1.48 | - | -
nucleoside-phosphate kinase | ATP + uridine-5'-phosphate => ADP + UDP | cytosol | 2.7.4.22 | - | -
UDP phosphohydrolase | H2O + UDP <=> phosphate + uridine-5'-phosphate | cytosol | 3.6.1.6 | - | -
UTP:uridine 5'-phosphotransferase | UTP + uridine <=> uridine-5'-phosphate + UDP | cytosol | 2.7.1.48 | - | -
dATP:uridine 5'-phosphotransferase | uridine + dATP <=> uridine-5'-phosphate + dADP | cytosol | 2.7.1.48 | - | -
dATP:cytidine 5'-phosphotransferase | cytidine + dATP <=> CMP + dADP | cytosol | 2.7.1.48 | - | -
dGTP:uridine 5'-phosphotransferase | dGTP + uridine <=> uridine-5'-phosphate + dGDP | cytosol | 2.7.1.48 | - | -
dGTP:cytidine 5'-phosphotransferase | dGTP + cytidine <=> CMP + dGDP | cytosol | 2.7.1.48 | - | -
5,10-methylenetetrahydrofolate,NADPH:dUMP C-methyltransferase | H+ + 5,10-methylenetetrahydrofolate + NADPH + dUMP => dTMP + tetrahydrofolate + NADP+ | cytosol | 2.1.1.148 | - | -
dTMP kinase | dTMP + ATP => dTDP + ADP | cytosol | 2.7.4.9 | - | -
thymidylate synthase | 5,10-methylenetetrahydrofolate + dUMP <=> dTMP + 7,8-dihydrofolate monoglutamate | cytosol | 2.1.1.45 | - | -
Thymidylate 5'-phosphohydrolase | H2O + dTMP => phosphate + thymidine | cytosol | 3.1.3.35 | - | -
thymidine phosphorylase | phosphate + thymidine <=> deoxyribose-1-phosphate + thymine | cytosol | 2.4.2.4 | - | -
5,6-dihydrothymine:NADP+ oxidoreductase | H+ + NADPH + thymine => NADP+ + 5,6-dihydrothymine | cytosol | 1.3.1.2 | - | -
hydantoinase | H2O + 5,6-dihydrothymine => 3-ureido-isobutyrate | cytosol | 3.5.2.2 | - | -
3-ureido-isobutyrate amidohydrolase | H2O + 3-ureido-isobutyrate => CO2 + ammonia + (R)-3-amino-2-methylpropanoate | cytosol | 3.5.1.6 | - | -
thymidine kinase | ATP + thymidine => dTMP + ADP | cytosol | 2.7.1.21 | - | -
dCTP:cytidine 5'-phosphotransferase | cytidine + dCTP <=> CMP + dCDP | cytosol | 2.7.1.48 | - | -
thioredoxin-disulfide reductase | H+ + NADPH + oxidized thioredoxin => NADP+ + reduced thioredoxin | cytosol | 1.8.1.9 | - | -
ribonucleotide-diphosphate reductase (UDP) | UDP + reduced thioredoxin => H2O + dUDP + oxidized thioredoxin | cytosol | 1.17.4.1 | - | -
nucleoside-diphosphate kinase (CDP) | ATP + CDP => ADP + CTP | cytosol | 2.7.4.6 | - | -
CTP diphosphohydrolase (diphosphate-forming) | 2 H2O + CTP <=> 2 phosphate + CMP | cytosol | 3.6.1.5 | - | -
ribonucleotide-triphosphate reductase (CTP) | CTP + FMNH2 => H2O + dCTP + FMN | cytosol | - | - | -
CDP phosphohydrolase | H2O + CDP <=> phosphate + CMP | cytosol | 3.6.1.6 | - | -
carbamoyl-phosphate synthase (glutamine-hydrolysing) (part 1) | H2O + 2 ATP + H+ + bicarbonate + L-glutamine => L-glutamate + phosphate + 2 ADP + carbamoyl-phosphate | cytosol | 6.3.5.5 | - | -
aspartate carbamoyltransferase | L-aspartate + carbamoyl-phosphate => phosphate + N-carbamoyl-L-aspartate | cytosol | 2.1.3.2 | - | -
dihydroorotase | N-carbamoyl-L-aspartate => H2O + (S)-dihydroorotate | cytosol | 3.5.2.3 | - | -
(S)-dihydroorotate:NAD+ oxidoreductase | NAD+ + (S)-dihydroorotate <=> NADH + H+ + orotate | cytosol | 1.3.1.14 | - | -
(S)-dihydroorotate:fumarate oxidoreductase | fumarate + (S)-dihydroorotate <=> succinate + orotate | cytosol | 1.3.98.1 | - | -
orotate phosphoribosyltransferase | 5-phospho-alpha-D-ribose 1-diphosphate + orotate => diphosphate + orotidine-5'-phosphate | cytosol | 2.4.2.10 | - | -
orotidine-5'-phosphate decarboxylase | orotidine-5'-phosphate => CO2 + uridine-5'-phosphate | cytosol | 4.1.1.23 | - | -
(S)-dihydroorotate:quinone oxidoreductase | ubiquinone-8 + (S)-dihydroorotate => ubiquinol-8 + orotate | cytosol | 1.3.5.2 | - | -
pseudouridine-5'-phosphate glycosidase | H2O + pseudouridine 5'-phosphate => uracil + D-ribose-5-phosphate | cytosol | 4.2.1.70 | - | -
5,6-dihydrouracil:NADP+ oxidoreductase | H+ + NADPH + uracil => NADP+ + 5,6-dihydrouracil | cytosol | 1.3.1.2 | - | -
5,6-Dihydrouracil amidohydrolase | H2O + 5,6-dihydrouracil => 3-ureidopropionate | cytosol | 3.5.2.2 | - | -
N-carbamoyl-beta-alanine amidohydrolase | H2O + 3-ureidopropionate => CO2 + ammonia + beta-alanine | cytosol | 3.5.1.6 | - | -
uridine ribohydrolase | H2O + uridine <=> D-ribose + uracil | cytosol | 3.2.2.3 | - | -
uracil phosphoribosyltransferase | uracil + 5-phospho-alpha-D-ribose 1-diphosphate => uridine-5'-phosphate + diphosphate | cytosol | 2.4.2.9 | - | -
GTP:uridine 5'-phosphotransferase | uridine + GTP => uridine-5'-phosphate + GDP | cytosol | 2.7.1.48 | - | -
ATP:uridine 5'-phosphotransferase | ATP + uridine => ADP + uridine-5'-phosphate | cytosol | 2.7.1.48 | - | -
nucleoside-diphosphate kinase (UDP) | ATP + UDP => ADP + UTP | cytosol | 2.7.4.6 | - | -
UTP diphosphohydrolase | 2 H2O + UTP => 2 phosphate + uridine-5'-phosphate | cytosol | 3.6.1.5 | - | -
CTP synthase | H2O + ATP + UTP + L-glutamine => L-glutamate + phosphate + ADP + CTP | cytosol | 6.3.4.2 | - | -
ribonucleotide-triphosphate reductase (UTP) | UTP + FMNH2 => H2O + dUTP + FMN | cytosol | - | - | -
UTP:cytidine 5'-phosphotransferase Formate acetyltransferase-glycine dihydroflavodoxin:S-adenosyl-L-methionine oxidoreductase (S-adenosyl-L-methionine cleaving) | UTP + cytidine <=> UDP + CMP | cytosol | 2.7.1.48 | - | -
UTP phosphohydrolase | H2O + UTP <=> phosphate + UDP | cytosol | 3.6.1.15 | - | -
2'-Deoxycytidine 5'-monophosphate phosphohydrolase | H2O + dCMP <=> phosphate + deoxycytidine | cytosol | 3.1.3.5 | - | -
deoxycytidine aminohydrolase | H2O + deoxycytidine => ammonia + deoxyuridine | cytosol | 3.5.4.14 | - | -
deoxyuridine:phosphate ribosyltransferase | phosphate + deoxyuridine => uracil + deoxyribose-1-phosphate | cytosol | 2.4.2.23 | - | -
carbamoyl-phosphate synthase (glutamine-hydrolysing) (part 2) | 2 ATP + H+ + ammonia + bicarbonate => phosphate + 2 ADP + carbamoyl-phosphate | cytosol | 6.3.5.5 | - | -
phosphoenolpyruvate kinase (UDP) | phosphoenolpyruvate + UDP => pyruvate + UTP | cytosol | 2.7.1.40 | - | -
ATP:dCMP phosphotransferase | ATP + dCMP => ADP + dCDP | cytosol | 2.7.4.25, 2.7.4.14 | - | -
dCMP deaminase | H2O + dCMP => ammonia + dUMP | cytosol | 3.5.4.12 | - | -
cytidine aminohydrolase | ammonia + uridine <=> H2O + cytidine | cytosol | 3.5.4.5 | - | -
ATP:cytidine 5'-phosphotransferase | ATP + cytidine => ADP + CMP | cytosol | 2.7.1.48 | - | -
pyrimidine-nucleoside phosphorylase | phosphate + cytidine <=> alpha-D-ribose-1-phosphate + cytosine | cytosol | 2.4.2.2 | - | -
cytosine deaminase | H2O + cytosine => ammonia + uracil | cytosol | 3.5.4.1 | - | -
GTP:cytidine 5'-phosphotransferase | cytidine + GTP => CMP + GDP | cytosol | 2.7.1.48 | - | -
uridine:phosphate alpha-D-ribosyltransferase | phosphate + uridine => uracil + alpha-D-ribose-1-phosphate | cytosol | 2.4.2.3 | - | -

Subsystem: Pyrimidine metabolism